# Cholesteryl palmitate
KEGG compound C11251

Properties
Formula: C43H76O2
Exact mass: 624.5845
Mol weight: 625.06

Classification
Lipids > ST  Sterol lipids > ST01 Sterols > ST0102 Steryl esters

Cross-references
CAS: 601-34-3
PubChem: 13428
ChEBI: 3663
LIPIDMAPS: LMST01020005
J-GLOBAL: J151.218H
